Reaction: NAD+ + Epiandrosterone <-> NADH + H+ + 5alpha-Androstane-3,17-dione (SABIO-RK)

Comamonas testosteroni: 3alpha-hydroxysteroid dehydrogenase (B-specific) (EC 1.1.1.50), hsdA (P80702). Source: Characterization of a 3 alpha-hydroxysteroid dehydrogenase/carbonyl reductase from the gram-negative bacterium Comamonas testosteroni (PMID 8944761).
  NAD+ + Epiandrosterone => NADH + 5alpha-Androstane-3,17-dione + H+; pH 8.9; Vmax 0.0001683 mol s^-1 g^-1, Km(Epiandrosterone) 2.07e-05 M, concentration(NAD+) 0.0002 M
Homo sapiens: 3alpha-hydroxysteroid 3-dehydrogenase (EC 1.1.1.357), AKR1C2 (P52895). Source: Conversion of human steroid 5β-reductase (AKR1D1) into 3β-hydroxysteroid dehydrogenase by single point mutation E120H: example of perfect enzyme engineering (PMID 22437839).
  Epiandrosterone + NAD+ => NADH + 5alpha-Androstane-3,17-dione + H+; rate law Michaelis-Menten; pH 7, 37 °C; concentration(Epiandrosterone) 2e-07 to 6e-05 M, kcat 7e-05 s^-1, concentration(NAD+) 0.0023 M, Km(Epiandrosterone) 5.86e-06 M